Ligand: WFIKKN2
Organism: Homo sapiens
Protein name: WAP, Kazal, immunoglobulin, Kunitz and NTR domain-containing protein 2

Receptors in cell-cell communication lists:
1. IGDCC3 (Immunoglobulin superfamily DCC subclass member 3): listed by Cellinker (via LIANA), ConnectomeDB2025, ICELLNET v2, LIANA consensus, NicheNet v2; PMID 32822567, 37398498
2. IGDCC4 (Immunoglobulin superfamily DCC subclass member 4): listed by Cellinker (via LIANA), ConnectomeDB2025, ICELLNET v2, LIANA consensus, NicheNet v2; PMID 32822567, 37398498
3. PRTG (Protogenin): listed by Cellinker (via LIANA), ConnectomeDB2025, ICELLNET v2, LIANA consensus, NicheNet v2; PMID 32822567, 37398498
4. DCC (Netrin receptor DCC): listed by ICELLNET v2; PMID 32822567
5. IL6R (Interleukin-6 receptor subunit alpha): listed by ICELLNET v2; Cytokine; PMID 32822567
6. ISLR2 (Immunoglobulin superfamily containing leucine-rich repeat protein 2): listed by ICELLNET v2; Growth factor: Insulin family; PMID 32822567